Organism: Escherichia coli K-12 MG1655
EC: 1.1.5.3
Location: Cell inner membrane; Peripheral membrane protein.
General function: Involved in electron carrier activity
Specific function: Conversion of glycerol 3-phosphate to dihydroxyacetone. Uses fumarate or nitrate as electron acceptor

Pathways:
glycerol metabolism (PW000914); glycerol metabolism II (PW000915); glycerol metabolism III (sn-glycero-3-phosphoethanolamine) (PW000916); glycerol metabolism IV (glycerophosphoglycerol) (PW000917); glycerol metabolism V (glycerophosphoserine) (PW000918)

Metabolites:
2-Demethylmenaquinol 8; 2-Demethylmenaquinone 8; Dihydroxyacetone phosphate; FAD; FADH2; Glycerol 3-phosphate; Menaquinol 8; Ubiquinol-8; Ubiquinone-8

Gene Ontology:
Function: catalytic activity; electron carrier activity; glycerol-3-phosphate dehydrogenase activity; oxidoreductase activity; oxidoreductase activity, acting on CH-OH group of donors; oxidoreductase activity, acting on the CH-OH group of donors, quinone or similar compound as acceptor
Process: metabolic process; oxidation reduction

References:
PMID 9278503, PMID 3286606, PMID 16738553, PMID 9205837

Protein: Anaerobic glycerol-3-phosphate dehydrogenase subunit B (glpB, b2242, UniProt P13033); also called Anaerobic G-3-P dehydrogenase subunit B, Anaerobic G3Pdhase B